Reaction: D-Arabinose 5-phosphate <-> D-Ribulose 5-phosphate (SABIO-RK)
Pathways: Biosynthesis of nucleotide sugars; Lipopolysaccharide biosynthesis; Metabolic pathways
KEGG Reaction: R01530
MetaNetX Reaction: MNXR95132
Rhea Reaction: 23105
MetaCyc Reaction: DARAB5PISOM-RXN

Francisella tularensis: arabinose-5-phosphate isomerase (EC 5.3.1.13), kdsD (Q5NGP7). Source: Enediol mimics as inhibitors of the D-arabinose 5-phosphate isomerase (KdsD) from Francisella tularensis (PMID 21236668).
  - D-Arabinose 5-phosphate => D-Ribulose 5-phosphate; rate law Michaelis-Menten; recombinant; pH 8.5, 37 °C; Km(D-Arabinose 5-phosphate) 0.00038 ± 8e-05 M, concentration(D-Arabinose 5-phosphate) 0 to 0.001 M, kcat 141 ± 9 s^-1
  - D-Arabinose 5-phosphate => D-Ribulose 5-phosphate; inhibited by (2R,3R)-N,2,3-Trihydroxy-4-(phosphonooxy)butanamide
  - D-Arabinose 5-phosphate => D-Ribulose 5-phosphate; inhibited by (2R,3R)-1-(Hydroxyamino)-1-oxo-4-(phosphonooxy)-2,3-butanediyl diacetate
  - D-Arabinose 5-phosphate => D-Ribulose 5-phosphate; inhibited by (2R,3R)-2,3-Dihydroxy-4-(phosphonooxy)butanamide
  - D-Arabinose 5-phosphate => D-Ribulose 5-phosphate; inhibited by (4R,5R)-N-Hydroxy-2,2-dimethyl-5-[(phosphonooxy)methyl]-1,3-dioxolane-4-carboxamide